MNXR182013: FAD-dependent malate dehydrogenase

Reaction: (S)-malate + demethylphylloquinone = demethylphylloquinol + oxaloacetate
Mass and charge balanced.
Compounds:
- (S)-malate (MNXM1107192; chebi:15589), C4H4O5, charge -2, SMILES O=C([O-])C[C@H](O)C(=O)[O-]
- demethylphylloquinone (MNXM35431; chebi:31087), C30H44O2, charge 0, SMILES C/C(=C\CC1=CC(=O)C2=C(C=CC=C2)C1=O)CCC[C@H](C)CCC[C@H](C)CCCC(C)C
- demethylphylloquinol (MNXM11334; chebi:87844), C30H46O2, charge 0, SMILES C/C(=C\CC1=CC(O)=C2C=CC=CC2=C1O)CCC[C@H](C)CCC[C@H](C)CCCC(C)C
- oxaloacetate (MNXM46; chebi:16452), C4H2O5, charge -2, SMILES O=C([O-])CC(=O)C(=O)[O-]
EC numbers: 1.1.5.4 (malate dehydrogenase (quinone))

The same reaction in each source database:
- ModelSEED rxn36760 (FAD-dependent malate dehydrogenase; (S)-malate:(acceptor) oxidoreductase; (S)-malate:quinone oxidoreductase; FAD-dependent malate-vitamin K reductase; L-malate-quinone oxidoreductase; MALATE-DEHYDROGENASE-ACCEPTOR-RXN.c.metaexp.CPD-12830_CPD-6947; MQO; malate dehydrogenase (acceptor); malate dehydrogenase (quinone); malate quinone oxidoreductase; malate-vitamin K reductase; malate:quinone oxidoreductase; malate:quinone reductase): L-Malate + Demethylphylloquinone = Oxaloacetate + 3-phytyl-1,4-naphtoquinol
- ModelSEED rxn36766 (FAD-dependent malate dehydrogenase; (S)-malate:(acceptor) oxidoreductase; (S)-malate:quinone oxidoreductase; FAD-dependent malate-vitamin K reductase; L-malate-quinone oxidoreductase; MALATE-DEHYDROGENASE-ACCEPTOR-RXN.e.metaexp.CPD-12830_CPD-6947; MQO; malate dehydrogenase (acceptor); malate dehydrogenase (quinone); malate quinone oxidoreductase; malate-vitamin K reductase; malate:quinone oxidoreductase; malate:quinone reductase): L-Malate + Demethylphylloquinone = Oxaloacetate + 3-phytyl-1,4-naphtoquinol
